Organism: Acidithiobacillus ferrooxidans (strain ATCC 53993 / BNL-5-31) (Leptospirillum ferrooxidans (ATCC 53993))

Member: Acyl carrier protein, gene acpP (Lferr_1584), UniProt B5EJD2
  Location: Cytoplasm
  Function: Carrier of the growing fatty acid chain in fatty acid biosynthesis.
  Evidence for the pathway: by sequence model

Pathway: fatty acid biosynthesis (lipid metabolism) in Acidithiobacillus ferrooxidans (strain ATCC 53993 / BNL-5-31) (Leptospirillum ferrooxidans (ATCC 53993)).
